Ganglioside GD1a alpha(t18:0)

SwissLipids class SLM:000758399.
Synonyms: N-acetyl-alpha-neuraminosyl-(2->3)-beta-D-galactosyl-(1->3)-[N-acetyl-alpha-neuraminosyl-(2->6)]-N-acetyl-beta-D-galactosaminyl-(1->4)-beta-D-galactosyl-(1->4)-beta-D-glucosyl-(1<->1')-ceramide(t18:0)(2-) 
Parent class: Ganglioside GD1a alpha
Formula: C67H113N4O40R
SMILES: O[C@H]1[C@H]([C@H](O[C@H]([C@@H]1O)O[C@@H]2[C@H](O[C@@H](OC[C@@H]([C@@H]([C@@H](CCCCCCCCCCCCCC)O)O)NC(*)=O)[C@@H]([C@H]2O)O)CO)CO)O[C@H]3[C@@H]([C@H]([C@@H](O)[C@H](O3)CO[C@]4(O[C@]([C@@H]([C@H](C4)O)NC(C)=O)([C@@H]([C@H](O)CO)O)[H])C([O-])=O)O[C@H]5[C@@H]([C@@H](O[C@]6(O[C@]([C@@H]([C@H](C6)O)NC(C)=O)([C@@H]([C@H](O)CO)O)[H])C([O-])=O)[C@H]([C@H](O5)CO)O)O)NC(C)=O
ChEBI: CHEBI:141648
Lipid structures in the class: 85